RARA
Organism: Homo sapiens
Protein name: Retinoic acid receptor alpha

Ligands in cell-cell communication lists:
- all-trans-Retinoic acid: listed by MEBOCOST, MetaLinksDB; metabolite nuclear receptor; metabolite activation; metabolite binding; score 999; PMID 20615454
- 13-cis-Retinoic acid: listed by MetaLinksDB; metabolite binding; score 848
- 17-Epiestriol: listed by MetaLinksDB; metabolite binding; score 393
- 17-Hydroxyprogesterone: listed by MetaLinksDB; metabolite binding; score 443
- 17a-Ethynylestradiol: listed by MetaLinksDB; metabolite binding; score 230
- 5b-Dihydrotestosterone: listed by MetaLinksDB; metabolite binding; score 212
- 9-cis-Retinoic acid: listed by MetaLinksDB; metabolite activation; metabolite binding; score 963
- Acitretin: listed by MetaLinksDB; metabolite binding; score 800; metabolite activation
- Adapalene: listed by MetaLinksDB; metabolite binding; score 823; metabolite activation
- Aldosterone: listed by MetaLinksDB; metabolite binding; score 358
- Androstanedione: listed by MetaLinksDB; metabolite binding; score 290
- Androstenedione: listed by MetaLinksDB; metabolite binding; score 284
- Androstenol: listed by MetaLinksDB; metabolite binding; score 438
- Bexarotene: listed by MetaLinksDB; metabolite binding; score 738
- Budesonide: listed by MetaLinksDB; metabolite binding; score 322
- Calcitriol: listed by MetaLinksDB; metabolite binding; score 560
- Cholic acid: listed by MetaLinksDB; metabolite binding; score 388
- Crustecdysone: listed by MetaLinksDB; metabolite binding; score 334
- Danazol: listed by MetaLinksDB; metabolite binding; score 347
- Desoximetasone: listed by MetaLinksDB; metabolite binding; score 389
- Dexamethasone: listed by MetaLinksDB; metabolite binding; score 388
- Dihydrotestosterone: listed by MetaLinksDB; metabolite binding; score 436
- Epitestosterone: listed by MetaLinksDB; metabolite binding; score 291
- Estradiol: listed by MetaLinksDB; metabolite binding; score 908; metabolite activation
- Ethynodiol Diacetate: listed by MetaLinksDB; metabolite binding; score 351
- Flunisolide: listed by MetaLinksDB; metabolite binding; score 294
- Fluocinonide: listed by MetaLinksDB; metabolite binding; score 437
- Fluorometholone: listed by MetaLinksDB; metabolite binding; score 249
- Flurandrenolide: listed by MetaLinksDB; metabolite binding; score 346
- Fluticasone propionate: listed by MetaLinksDB; metabolite binding; score 385
- Glycerol: listed by MetaLinksDB; metabolite binding; score 800
- Isoursodeoxycholic acid: listed by MetaLinksDB; metabolite binding; score 393
- Liothyronine: listed by MetaLinksDB; metabolite binding; score 335
- Lithocholic acid: listed by MetaLinksDB; metabolite binding; score 518
- Methyltestosterone: listed by MetaLinksDB; metabolite binding; score 352
- Mifepristone: listed by MetaLinksDB; metabolite binding; score 509
- Nandrolone: listed by MetaLinksDB; metabolite binding; score 363
- Norethindrone: listed by MetaLinksDB; metabolite binding; score 446
- Oleic acid: listed by MetaLinksDB; metabolite binding; score 874
- PA(16:0/16:0): listed by MetaLinksDB; metabolite binding; score 484
- Prednisolone: listed by MetaLinksDB; metabolite binding; score 359
- Progesterone: listed by MetaLinksDB; metabolite binding; score 486
- Retinal: listed by MEBOCOST; metabolite nuclear receptor
- Spironolactone: listed by MetaLinksDB; metabolite binding; score 227
- Stanozolol: listed by MetaLinksDB; metabolite binding; score 301
- Tazarotene: listed by MetaLinksDB; metabolite binding; score 931; metabolite activation
- Testosterone: listed by MetaLinksDB; metabolite binding; score 369
- Testosterone Propionate: listed by MetaLinksDB; metabolite binding; score 310
- Vitamin A: listed by MEBOCOST; metabolite nuclear receptor
- beta-Carotene: listed by MEBOCOST; metabolite nuclear receptor